Organism: Escherichia coli K-12 MG1655
Source: RegulonDB 14.5
Location: 2887578-2891898, reverse strand
Promoter sequences: the transcription start is the capital letter

Genes in order:
1. cysJ (b2764): sulfite reductase, flavoprotein subunit
2. cysI (b2763): sulfite reductase, hemoprotein subunit
3. cysH (b2762): phosphoadenosine phosphosulfate reductase

Transcription units:
- cysH, from promoter cysHp; activated by HypT-[Met-oxidized]. Unrated evidence.
- cysJ, cysI, cysH, from promoter cysJp (sigma70), start -66 from cysJ, sequence ggttattagttatcgctatcccgtctttaatccacaccgtttgccccgttaaccttacctTctcttctgttttatgggcgc; activated by IHF, CysB-O-acetyl-L-serine. Unrated evidence, PMID 2670946, 21221969.

Operon: cysJIH
